MNXR141486: asparaginase

Reaction: Glycyl-L-asparagine (MNXM1370106) + H2O (WATER) = NH4(+) (MNXM729302) + Glycyl-L-aspartate (MNXM731369)
Not balanced or not checked.
Compounds:
- Glycyl-L-asparagine (MNXM1370106; sabiorkM:26825)
- H2O (WATER; mnx:WATER), H2O, charge 0, SMILES [H]O[H]
- NH4(+) (MNXM729302; chebi:28938), H4N, charge 1, SMILES [H][N+]([H])([H])[H]
- Glycyl-L-aspartate (MNXM731369; sabiorkM:26824)
EC numbers: 3.5.1.1 (asparaginase)

The same reaction in each source database:
- SABIO-RK 11674: H2O + Glycyl-L-asparagine = NH3 + Glycyl-L-aspartate
